MNXR130519: gentamicin 3-N-acetyltransferase

Reaction: acetyl-CoA + sisomycin = N3'-Acetylsisomicin + CoA
Not balanced or not checked.
Compounds:
- acetyl-CoA (MNXM1104266; chebi:57288), C23H34N7O17P3S, charge -4, SMILES CC(=O)SCCNC(=O)CCNC(=O)[C@H](O)C(C)(C)COP(=O)([O-])OP(=O)([O-])OC[C@H]1O[C@@H](N2C=NC3=C2N=CN=C3N)[C@H](O)[C@@H]1OP(=O)([O-])[O-]
- sisomycin (MNXM727979; chebi:9169), C19H37N5O7, charge 0, SMILES CN[C@@H]1[C@@H](O)[C@@H](O[C@@H]2[C@@H](O)[C@H](O[C@H]3OC(CN)=CC[C@H]3N)[C@@H](N)C[C@H]2N)OC[C@]1(C)O
- N3'-Acetylsisomicin (MNXM168632; sabiorkM:26587)
- CoA (MNXM727276; chebi:57287), C21H32N7O16P3S, charge -4, SMILES CC(C)(COP(=O)([O-])OP(=O)([O-])OC[C@H]1O[C@@H](N2C=NC3=C2N=CN=C3N)[C@H](O)[C@@H]1OP(=O)([O-])[O-])[C@@H](O)C(=O)NCCC(=O)NCCS
EC numbers: 2.3.1.60 (gentamicin 3-N-acetyltransferase)

The same reaction in each source database:
- SABIO-RK 11463: Acetyl-CoA + Sisomicin = Coenzyme A + N3'-Acetylsisomicin
